RNA Polymerase III
Type: complex
Organism: Homo sapiens
Identifier: SIGNOR-C389
Members: POLR3A, POLR1C, POLR3G, CRCP, POLR3D, POLR1D, POLR2E, POLR2H, POLR2K, POLR2F, POLR2L, POLR3C, POLR3F, POLR3E, POLR3B, POLR3K, POLR3H

Curated causal relations that act on it:
1. B-WICH complex (complex: ribosomal RNA, MYO1C, SMARCA5, SF3B1, DEK, ERCC6, MYBBP1A, DDX21, BAZ1B) up-regulates the activity of RNA Polymerase III (complex) by binding.
  Evidence (PMID 25883140; Homo sapiens, HeLa cell): The chromatin-remodelling complex B-WICH, comprised of William syndrome transcription factor, the ATPase SNF2h and nuclear myosin, specifically activates RNA polymerase III transcription of the 5S rRNA and 7SL genes.
2. GTF3A (Transcription factor IIIA) up-regulates the activity of RNA Polymerase III (complex) by binding.
  Evidence (PMID 9308965): At present, it is known that transcription factors TFIIIB, TFIIIC2, TFIIIC1, and TFIIIA (5S gene only) are involved in transcription of tRNA, VA RNA, and 5S RNA genes by human RNA Pol III.
3. SNAPC (complex: SNAPC1, SNAPC3, SNAPC5, SNAPC4, SNAPC2) up-regulates the activity of RNA Polymerase III (complex) by binding.
  Evidence (PMID 36369505): In eukaryotes, small nuclear RNAs (snRNAs) function in many fundamental cellular events such as precursor messenger RNA splicing, gene expression regulation, and ribosomal RNA processing. The snRNA activating protein complex (SNAPc) exclusively recognizes the proximal sequence element (PSE) at snRNA promoters and recruits RNA polymerase II or III to initiate transcription.
4. TFIIIB (complex: BDP1, TBP, BRF1, BRF2) up-regulates the activity of RNA Polymerase III (complex) by binding.
  Evidence (PMID 9308965; Homo sapiens): Transcription by RNA polymerase III (Pol III) requires multiple general initiation factors that, in isolated form, assemble onto the promoter in an ordered fashion. Here, it is shown that all components required for transcription of the VA1 and tRNA genes, including TFIIIB, TFIIIC, and RNA Pol III, can be coimmunopurified from a HeLa cell line that constantly expresses a FLAG epitope-tagged subunit of human RNA Pol III.
5. WICH (complex: SMARCA5, BAZ1B) up-regulates the activity of RNA Polymerase III (complex) by binding.
  Evidence (PMID 16603771; Homo sapiens): We show here that the WICH complex (WSTF-SNF2h) interacts with several nuclear proteins as follows: Sf3b155/SAP155, RNA helicase II/Gualpha, Myb-binding protein 1a, CSB, the proto-oncogene Dek, and nuclear myosin 1 in a large 3-MDa assembly, B-WICH, during active transcription. Our results show that a WSTF-SNF2h assembly is involved in RNA polymerase III transcription, and we suggest that WSTF-SNF2h-NM1 forms a platform in transcription while providing chromatin remodeling.
6. TFIIIC (complex: GTF3C1, GTF3C2, GTF3C6, GTF3C4, GTF3C5, GTF3C3) up-regulates the activity of RNA Polymerase III (complex) by relocalization.
  Evidence (PMID 9308965; Homo sapiens, HeLa cell): Transcription by RNA polymerase III (Pol III) requires multiple general initiation factors that, in isolated form, assemble onto the promoter in an ordered fashion. Here, it is shown that all components required for transcription of the VA1 and tRNA genes, including TFIIIB, TFIIIC, and RNA Pol III, can be coimmunopurified from a HeLa cell line that constantly expresses a FLAG epitope-tagged subunit of human RNA Pol III.
7. MAF1 (Repressor of RNA polymerase III transcription MAF1 homolog) down-regulates the activity of RNA Polymerase III (complex) by binding.
  Evidence (PMID 29378333): The synthesis of transfer RNA (tRNA) is directed by RNA polymerase III (Pol III) specialized in high-level transcription of short DNA templates. Pol III recruitment to tRNA genes is controlled by two general initiation factors, TFIIIB and TFIIIC.  Under stress conditions, tRNA synthesis is negatively regulated by the MAF1 protein, which interacts directly with Pol III.
8. CRCP (DNA-directed RNA polymerase III subunit RPC9) is a component of RNA Polymerase III (complex).
  Evidence (PMID 12391170; Homo sapiens, HeLa cell): In this article, we use this proposed nomenclature for the S. cerevisiae subunits as the guide to refer to the human RNA polymerase III subunits, as indicated in Table Table1,1, and consequently the numbering of the human subunits does not always correspond to their decreasing apparent molecular weights.
9. POLR1C (DNA-directed RNA polymerases I and III subunit RPAC1) is a component of RNA Polymerase III (complex).
  Evidence (PMID 12391170; Homo sapiens, HeLa cell): In this article, we use this proposed nomenclature for the S. cerevisiae subunits as the guide to refer to the human RNA polymerase III subunits, as indicated in Table Table1,1, and consequently the numbering of the human subunits does not always correspond to their decreasing apparent molecular weights.
10. POLR1D (DNA-directed RNA polymerases I and III subunit RPAC2) is a component of RNA Polymerase III (complex).
  Evidence (PMID 12391170; Homo sapiens): In this article, we use this proposed nomenclature for the S. cerevisiae subunits as the guide to refer to the human RNA polymerase III subunits, as indicated in Table Table1,1, and consequently the numbering of the human subunits does not always correspond to their decreasing apparent molecular weights.
11. POLR2E (DNA-directed RNA polymerases I, II, and III subunit RPABC1) is a component of RNA Polymerase III (complex).
  Evidence (PMID 12391170; Homo sapiens, HeLa cell): In this article, we use this proposed nomenclature for the S. cerevisiae subunits as the guide to refer to the human RNA polymerase III subunits, as indicated in Table Table1,1, and consequently the numbering of the human subunits does not always correspond to their decreasing apparent molecular weights.
12. POLR2F (DNA-directed RNA polymerases I, II, and III subunit RPABC2) is a component of RNA Polymerase III (complex).
  Evidence (PMID 12391170; Homo sapiens): In this article, we use this proposed nomenclature for the S. cerevisiae subunits as the guide to refer to the human RNA polymerase III subunits, as indicated in Table Table1,1, and consequently the numbering of the human subunits does not always correspond to their decreasing apparent molecular weights.
13. POLR2H (DNA-directed RNA polymerases I, II, and III subunit RPABC3) is a component of RNA Polymerase III (complex).
  Evidence (PMID 12391170; Homo sapiens, HeLa cell): In this article, we use this proposed nomenclature for the S. cerevisiae subunits as the guide to refer to the human RNA polymerase III subunits, as indicated in Table Table1,1, and consequently the numbering of the human subunits does not always correspond to their decreasing apparent molecular weights.
14. POLR2K (DNA-directed RNA polymerases I, II, and III subunit RPABC4) is a component of RNA Polymerase III (complex).
  Evidence (PMID 12391170; Homo sapiens, HeLa cell): In this article, we use this proposed nomenclature for the S. cerevisiae subunits as the guide to refer to the human RNA polymerase III subunits, as indicated in Table Table1,1, and consequently the numbering of the human subunits does not always correspond to their decreasing apparent molecular weights.
15. POLR2L (DNA-directed RNA polymerases I, II, and III subunit RPABC5) is a component of RNA Polymerase III (complex).
  Evidence (PMID 12391170; Homo sapiens): In this article, we use this proposed nomenclature for the S. cerevisiae subunits as the guide to refer to the human RNA polymerase III subunits, as indicated in Table Table1,1, and consequently the numbering of the human subunits does not always correspond to their decreasing apparent molecular weights.
16. POLR3A (DNA-directed RNA polymerase III subunit RPC1) is a component of RNA Polymerase III (complex).
  Evidence (PMID 12391170; Homo sapiens, HeLa cell): In this article, we use this proposed nomenclature for the S. cerevisiae subunits as the guide to refer to the human RNA polymerase III subunits, as indicated in Table Table1,1, and consequently the numbering of the human subunits does not always correspond to their decreasing apparent molecular weights.
17. POLR3B (DNA-directed RNA polymerase III subunit RPC2) is a component of RNA Polymerase III (complex).
  Evidence (PMID 12391170; Homo sapiens, HeLa cell): In this article, we use this proposed nomenclature for the S. cerevisiae subunits as the guide to refer to the human RNA polymerase III subunits, as indicated in Table Table1,1, and consequently the numbering of the human subunits does not always correspond to their decreasing apparent molecular weights.
18. POLR3C (DNA-directed RNA polymerase III subunit RPC3) is a component of RNA Polymerase III (complex).
  Evidence (PMID 12391170; Homo sapiens, HeLa cell): In this article, we use this proposed nomenclature for the S. cerevisiae subunits as the guide to refer to the human RNA polymerase III subunits, as indicated in Table Table1,1, and consequently the numbering of the human subunits does not always correspond to their decreasing apparent molecular weights.
19. POLR3D (DNA-directed RNA polymerase III subunit RPC4) is a component of RNA Polymerase III (complex).
  Evidence (PMID 12391170; Homo sapiens, HeLa cell): In this article, we use this proposed nomenclature for the S. cerevisiae subunits as the guide to refer to the human RNA polymerase III subunits, as indicated in Table Table1,1, and consequently the numbering of the human subunits does not always correspond to their decreasing apparent molecular weights.
20. POLR3E (DNA-directed RNA polymerase III subunit RPC5) is a component of RNA Polymerase III (complex).
  Evidence (PMID 12391170; Homo sapiens, HeLa cell): In this article, we use this proposed nomenclature for the S. cerevisiae subunits as the guide to refer to the human RNA polymerase III subunits, as indicated in Table Table1,1, and consequently the numbering of the human subunits does not always correspond to their decreasing apparent molecular weights.
21. POLR3F (DNA-directed RNA polymerase III subunit RPC6) is a component of RNA Polymerase III (complex).
  Evidence (PMID 12391170; Homo sapiens, HeLa cell): In this article, we use this proposed nomenclature for the S. cerevisiae subunits as the guide to refer to the human RNA polymerase III subunits, as indicated in Table Table1,1, and consequently the numbering of the human subunits does not always correspond to their decreasing apparent molecular weights.
22. POLR3G (DNA-directed RNA polymerase III subunit RPC7) is a component of RNA Polymerase III (complex).
  Evidence (PMID 12391170; Homo sapiens, HeLa cell): In this article, we use this proposed nomenclature for the S. cerevisiae subunits as the guide to refer to the human RNA polymerase III subunits, as indicated in Table Table1,1, and consequently the numbering of the human subunits does not always correspond to their decreasing apparent molecular weights.
23. POLR3H (DNA-directed RNA polymerase III subunit RPC8) is a component of RNA Polymerase III (complex).
  Evidence (PMID 12391170; Homo sapiens, HeLa cell): In this article, we use this proposed nomenclature for the S. cerevisiae subunits as the guide to refer to the human RNA polymerase III subunits, as indicated in Table Table1,1, and consequently the numbering of the human subunits does not always correspond to their decreasing apparent molecular weights.
24. POLR3K (DNA-directed RNA polymerase III subunit RPC10) is a component of RNA Polymerase III (complex).
  Evidence (PMID 12391170; Homo sapiens, HeLa cell): In this article, we use this proposed nomenclature for the S. cerevisiae subunits as the guide to refer to the human RNA polymerase III subunits, as indicated in Table Table1,1, and consequently the numbering of the human subunits does not always correspond to their decreasing apparent molecular weights.